grk4 (ZFIN:ZDB-GENE-060929-1198)
Organism: Danio rerio
Type: Gene Ontology causal activity model

Annotated activities:
- grk4 acts causally upstream of or within symbiont-mediated activation of host NF-kappaB cascade [PMID 20421637]
Other statements:
- grk4 has no recorded location [GO_REF:0000015]